heat shock protein 90kDa beta
KEGG ortholog K09487
Symbol: HSP90B, TRA1

Pathways:
Protein processing in endoplasmic reticulum (map04141)
PI3K-Akt signaling pathway (map04151)
Plant-pathogen interaction (map04626)
IL-17 signaling pathway (map04657)
Estrogen signaling pathway (map04915)
Thyroid hormone synthesis (map04918)
Salmonella infection (map05132)
Pathways in cancer (map05200)
Chemical carcinogenesis - receptor activation (map05207)
Prostate cancer (map05215)
Lipid and atherosclerosis (map05417)
Fluid shear stress and atherosclerosis (map05418)

Functional classification:
KEGG Orthology (KO) > Brite Hierarchies > Protein families: genetic information processing > Chaperones and folding catalysts
KEGG Orthology (KO) > Brite Hierarchies > Protein families: genetic information processing > Membrane trafficking
Chaperones and folding catalysts > Heat shock proteins > HSP90
Membrane trafficking > Autophagy > ER-phagy > ER stress-related proteins

Genes in model organisms:
Homo sapiens (human): HSP90B1
Mus musculus (house mouse): Hsp90b1
Drosophila melanogaster (fruit fly): Gp93
Caenorhabditis elegans (nematode): enpl-1
Arabidopsis thaliana (thale cress): CR88, Hsp89.1, SHD
Rattus norvegicus (rat): Hsp90b1
Danio rerio (zebrafish): hsp90b1
Oryza sativa japonica (Japanese rice): 4342077, 4345893, 4347356, 4352339

References:
Christianson JC et al. OS-9 and GRP94 deliver mutant alpha1-antitrypsin to the Hrd1-SEL1L ubiquitin ligase complex for ERAD. Nat Cell Biol 10:272-82 (2008) doi:10.1038/ncb1689
Chang SC et al. Glucose-regulated protein (GRP94 and GRP78) genes share common regulatory domains and are coordinately regulated by common trans-acting factors. Mol Cell Biol 9:2153-62 (1989) PMID:2546060
